MBD2 (methyl-CpG binding domain protein 2)
Homo sapiens, TRRUST v2

Content: regulatory links found by sentence-based text mining and checked by hand

Repressed targets (2):
- NANOG (Nanog homeobox): PMID 23255147
- GSTP1 (glutathione S-transferase pi 1): PMID 11960994, 12543808, 19856314, 11406558

Targets, direction not stated (8):
- ADGRB1 (adhesion G protein-coupled receptor B1): PMID 21724586
- ALOX5 (arachidonate 5-lipoxygenase): PMID 19781662
- CHD4 (chromodomain helicase DNA binding protein 4): PMID 23071088
- DAPK1 (death associated protein kinase 1): PMID 21693597
- KLK10 (kallikrein related peptidase 10): PMID 21693597
- MSH2 (mutS homolog 2): PMID 15526354
- MYOG (myogenin): PMID 19949307
- POU5F1 (POU class 5 homeobox 1): PMID 22867868
